A lipid-related gene of Mus musculus (LIPID MAPS Proteome Database).

EC Number: 1.-.-.-
Cofactor: Name=Fe cation; Xref=ChEBI:CHEBI:24875; Evidence={ECO:0000250};
Function: Required for alpha-hydroxylation of free fatty acids and the formation of alpha-hydroxylated sphingolipids. {ECO:0000269 PubMed:15658937, ECO:0000269 PubMed:16998236}.
Similarity: Belongs to the sterol desaturase family. SCS7 subfamily. {ECO:0000305}.
Similarity: Contains 1 cytochrome b5 heme-binding domain. {ECO:0000255 PROSITE-ProRule:PRU00279}.
Subcellular Location: Endoplasmic reticulum membrane {ECO:0000269 PubMed:15658937}; Multi-pass membrane protein {ECO:0000269 PubMed:15658937}. Microsome membrane {ECO:0000269 PubMed:15658937}; Multi-pass membrane protein {ECO:0000269 PubMed:15658937}.
Tissue Specificity: Detected in brain and skin (at protein level). Detected in brain white matter, cerebellum forebrain, stomach, kidney, skin and testis. Detected in oligodendrocytes. {ECO:0000269 PubMed:15658937, ECO:0000269 PubMed:16998236}.
GO function: fatty acid alpha-hydroxylase activity (IDA); heme binding (IEA); iron ion binding (IEA)
GO process: central nervous system myelin maintenance (IMP); fatty acid biosynthetic process (IEA); fatty acid metabolic process (IDA); lipid modification (IDA); peripheral nervous system myelin maintenance (IMP); regulation of cell proliferation (IMP); regulation of hair cycle (IMP); sebaceous gland cell differentiation (IMP); sphingolipid metabolic process (IEA)
GO component: endoplasmic reticulum (IDA); integral component of membrane (IEA)
Domains: Cytochrome b5, heme-binding site; Cytochrome b5-like heme/steroid binding domain; Fatty_acid_hydroxylase; Inositolphosphorylceramide-B hydroxylase

Together, these records describe Fa2h, fatty acid 2-hydroxylase (Mus musculus).